1,2,3-tri-(9Z,12Z,15Z)-octadecatrienoylglycerol (cpd40633) in ModelSEED biochemistry

formula C57H92O6, charge 0; SMILES CC/C=C\C/C=C\C/C=C\CCCCCCCC(=O)OCC(COC(=O)CCCCCCC/C=C\C/C=C\C/C=C\CC)OC(=O)CCCCCCC/C=C\C/C=C\C/C=C\CC; InChIKey UBEIMDKGOYBUKT-FLIQGJDUSA-N

Synonyms: 1,2,3-Propanetriyl linolenate; 1,2,3-Propanetriyl-9,12,15-octadecatrienoate; 1,2,3-tri-(9Z,12Z,15Z-octadecatrienoyl)glycerol; 9,12,15-Octadecatrienoic acid, 1,2,3-propanetriyl ester; Glyceryl trilinolenate; Linolenic acid, 1,2,3-propanetriyl ester; TAG(18:3/18:3/18:3); TAG(54:9)

ChEBI 75845

Consumed in:
- H2O + 1,2,3-tri-(9Z,12Z,15Z)-octadecatrienoylglycerol => H+ + Linolenate + 1,3-di-(9Z,12Z,15Z)-octadecatrienoylglycerol (rxn50806)
- H2O + 1,2,3-tri-(9Z,12Z,15Z)-octadecatrienoylglycerol => H+ + Linolenate + 2,3-di-(9Z,12Z,15Z)-octadecatrienoyl-sn-glycerol (rxn50807)